pathway: Toluene degradation

ModelSEED model template for fungi. Each reaction is followed by the functional roles that bring it into a model.

H2O + NAD + p-Hydroxybenzaldehyde <=> NADH + 2 H+ + 4-Hydroxybenzoate (rxn00957; conditional)
H2O + NADP + p-Hydroxybenzaldehyde <=> NADPH + 2 H+ + 4-Hydroxybenzoate (rxn00958; conditional)
NAD + Phenylcarbinol <=> NADH + H+ + Benzaldehyde (rxn01293; conditional)
  requires: aryl-alcohol dehydrogenase (EC 1.1.1.90)
H2O + NAD + Benzaldehyde <=> NADH + 2 H+ + Benzoate (rxn01032; conditional)
4-Methylmuconolactone <=> 3-Methylmuconolactone (rxn03109; conditional)
NADH + O2 + H+ + Tosylate <=> H2O + NAD + 4-Sulfobenzyl alcohol (rxn03593; conditional)
NAD + 4-Sulfobenzyl alcohol <=> NADH + H+ + 4-Sulfobenzaldehyde (rxn03583; conditional)
  requires: 4-(hydroxymethyl)benzenesulfonate dehydrogenase (EC 1.1.1.257)
H2O + NAD + 4-Sulfobenzaldehyde <=> NADH + 2 H+ + 4-Sulfobenzoate (rxn03584; conditional)
NADH + O2 + H+ + 4-Sulfobenzoate <=> NAD + Sulfite + Protocatechuate (rxn01197; conditional)
  requires: 4-sulfobenzoate 3,4-dioxygenase (EC 1.14.12.8)
NADH + O2 + H+ + Tosylate <=> NAD + Sulfite + 4-Methylcatechol (rxn03606; conditional)
O2 + 4-Methylcatechol <=> 2 H+ + 3-Methyl-cis,cis-muconate (rxn03611; conditional)
  requires: catechol 1,2-dioxygenase (EC 1.13.11.1)
4-Methylmuconolactone <=> H+ + 3-Methyl-cis,cis-muconate (rxn03612; conditional)
H2O + E-Phenylitaconyl-CoA <=> (Hydroxymethylphenyl)succinyl-CoA (rxn03878; conditional)
NAD + (Hydroxymethylphenyl)succinyl-CoA <=> NADH + H+ + Benzoylsuccinyl-CoA (rxn03860; conditional)
  requires: 3-hydroxyacyl-CoA dehydrogenase (EC 1.1.1.35)
CoA + Benzoylsuccinyl-CoA <=> Succinyl-CoA + Benzoyl-CoA (rxn03867; conditional)
Succinyl-CoA + Benzylsuccinate <=> Succinate + Benzylsuccinyl-CoA (rxn03868; conditional)
H2O + Phenylcarbinol + Oxidizedferredoxin <=> O2 + 2 H+ + Toluol + Reducedferredoxin (rxn11959; conditional)
NADH + O2 + H+ + Toluol <=> NAD + Toluene-cis-dihydrodiol (rxn02539; conditional)
NAD + Toluene-cis-dihydrodiol <=> NADH + H+ + 3-Methylcatechol (rxn02860; conditional)
H2O + NADP + Benzaldehyde <=> NADPH + 2 H+ + Benzoate (rxn01033; conditional)
NADPH + O2 + H+ + Toluol <=> H2O + NADP + o-Cresol (rxn02540; conditional)
NADPH + O2 + H+ + o-Cresol <=> H2O + NADP + 3-Methylcatechol (rxn02577; conditional)
NADPH + O2 + H+ + Toluol <=> H2O + NADP + m-Cresol (rxn02541; conditional)
NADPH + O2 + H+ + m-Cresol <=> H2O + NADP + 3-Methylcatechol (rxn02545; conditional)
NADP + 3-Hydroxybenzyl alcohol <=> NADPH + H+ + 3-Hydroxybenzaldehyde (rxn02887; conditional)
  requires: 3-hydroxybenzyl-alcohol dehydrogenase (EC 1.1.1.97)
H2O + NADP + 3-Hydroxybenzaldehyde <=> NADPH + 2 H+ + 3-Hydroxybenzoate (rxn07481; conditional)
H2O + NAD + 3-Hydroxybenzaldehyde <=> NADH + 2 H+ + 3-Hydroxybenzoate (rxn07482; conditional)
Fumarate + Toluol <=> Benzylsuccinate (rxn03877; conditional)
  requires: benzylsuccinate synthase (EC 4.1.99.11)
NADH + O2 + H+ + m-Cresol <=> H2O + NAD + 3-Hydroxybenzyl alcohol (rxn07480; conditional)